Compound: (+)-Isoafricanol
KEGG compound C21660
Also called: (1aS,4aR,5R,7aS,7bR)-3,3,5,7b-Tetramethyldecahydro-4aH-cyclopropa[e]azulen-4a-ol

[Properties]
- Formula: C15H26O
- Exact mass: 222.1984
- Mol weight: 222.37

[Reactions]
- trans,trans-Farnesyl diphosphate + H2O <=> (+)-Isoafricanol + Diphosphate (R11822, EC 4.2.3.157)

[Classification]
- Lipids > PR  Prenol lipids > PR01 Isoprenoids > PR0103 C15 isoprenoids (sesquiterpenes) > PR010347 Africanane sesquiterpenoids

[Cross-references]
- PubChem: 350078237
